pyoluteorin biosynthesis (MetaCyc pathway)

7 reactions in ModelSEED biochemistry, ordered through shared intermediates.

1. ACP + (L-prolyl)adenylate <=> AMP + H+ + PltL-L-proline
  unnamed reaction, rxn41072
2. 2 ETF-Oxidized + PltL-L-proline <=> H+ + 2 ETF-Reduced + PltL-pyrrole-2-carboxylate
  unnamed reaction, rxn47513
3. O2 + H+ + Cl- + FADH2 + PltL-pyrrole-2-carboxylate <=> 2 H2O + FAD + PltL-Cl-pyrrole-2-carboxylate
  unnamed reaction, rxn44434
4. O2 + H+ + Cl- + FADH2 + PltL-Cl-pyrrole-2-carboxylate <=> 2 H2O + FAD + PltL-Cl2-pyrrole-2-carboxylate
  unnamed reaction, rxn45756
5. NADPH + 4 H+ + 3 Malonyl-CoA + PltL-Cl2-pyrrole-2-carboxylate <=> NADP + 3 CoA + 3 CO2 + PltL-Pre-Pyoluteorin
  unnamed reaction, rxn47021
6. PltL-Pre-Pyoluteorin <=> H2O + ACP + 4,5-dichloropyrrol-2-yl 2,6-dihydroxyphenyl
  unnamed reaction, rxn40584
7. PPi + (L-prolyl)adenylate => ATP + L-Proline
  unnamed reaction, rxn43042

Classes: Halogenated Aromatic Compound Biosynthesis; Aromatic Compound Biosynthesis